Diseases of branched-chain amino acid catabolism

Organism: Homo sapiens
Source: Reactome R-HSA-9865118

Mutations in the genes that encode enzymes responsible for the catabolism of the branched-chain amino acids leucine, isoleucine and valine give rise to a number of inborn errors of metabolism (IEMs). Although IEMs are individually rare, collectively they are relatively common with an estimated overall prevalence of ~1:800 live births (Mak et al, 2013). The frequency of particular IEMs is also highly variable across different populations, a result in part of founder effects in closed populations. For instance, although the overall frequency of Maple Syrup Urine disease is 1:185,000 live births (Strauss et al, 2020), the frequency rises to 1:380 in some Old Order Mennonite communities (Fisher et al, 1991).
Accumulation of toxic intermediary metabolites causes a range of clinical phenotypes in patients with IEMs including metabolic acidosis, vomiting, seizures, psychomotor and developmental delays and death (reviewed in Schrier Vergano et al, 2022; Holoček, 2018; Neinast et al, 2019).
PMID: 1885764, 29755574, 35773536, 30485760, 24295058, 20301495

Parent pathway: Diseases of metabolism
Contains the pathways:
- Isovaleric acidemia
- Branched-chain ketoacid dehydrogenase kinase deficiency
- 3-methylglutaconic aciduria
- 3-Methylcrotonyl-CoA carboxylase deficiency
- Mitochondrial short-chain enoyl-CoA hydratase deficiency 1
- Maple Syrup Urine Disease
- Beta-ketothiolase deficiency
- 3-hydroxyisobutyryl-CoA hydrolase deficiency

Members (sub-pathways included) (13): ACAT1, AUH, BCKDHA, BCKDHB, BCKDK, DBT, DLD, ECHS1, HIBCH, IVD, MCCC1, MCCC2, PPM1K